Organism: Rickettsia bellii (strain RML369-C)

Sub-pathway: phosphatidylethanolamine from CDP-diacylglycerol
Step 2 of 2: Phosphatidylserine decarboxylase proenzyme, gene psd (RBE_0969), UniProt Q1RHW4, EC 4.1.1.65
  a 1,2-diacyl-sn-glycero-3-phospho-L-serine + H(+) = a 1,2-diacyl-sn-glycero-3-phosphoethanolamine + CO2 [RHEA:20828]
  Cofactors: pyruvate
  Location: Cell membrane; Peripheral membrane protein
  Evidence for the pathway: by sequence model

Pathway: phosphatidylethanolamine biosynthesis (phospholipid metabolism) in Rickettsia bellii (strain RML369-C).
